# Apln
Organism: Rattus norvegicus
Protein name: Apelin

Receptors in cell-cell communication lists:
- Aplnr (Apelin receptor): listed by ConnectomeDB2025; PMID 10617103, 10777510, 11336787, 12603839, 12939143, 15341513, 9792798